Arginine and proline metabolism in an organism that the file does not name
Subsystem of OptFlux repository model iCM925, a genome-scale metabolic model of an organism that the file does not name. It holds 25 reactions and 26 genes.

1. Acetylornithine deacetylase, EC 3.5.1.14, 3.5.1.16
   acorn + h2o -> ac + orn  (cytoplasm)
   Genes: Cbei_0145

2. Ornithine carbamoyltransferase, EC 2.1.3.3
   cbp + orn -> citr-L + h + pi  (cytoplasm)
   Genes: Cbei_2446 or Cbei_4521 or Cbei_4938

3. Ornithine transaminase, EC 2.6.1.13
   akg + orn -> glu-L + glu5sa  (cytoplasm)
   Genes: Cbei_4520

4. L-glutamate 5-semialdehyde dehydratase (spontaneous)
   glu5sa -> 1pyr5c + h + h2o  (cytoplasm)

5. Pyrroline-5-carboxylate reductase, EC 1.5.1.2
   1pyr5c + 2 h + nadph -> nadp + pro-L  (cytoplasm)
   Genes: Cbei_5077

6. Pyrroline-5-carboxylate reductase(nadh), EC 1.5.1.2, 1.5.99.8
   1pyr5c + 2 h + nadh -> nad + pro-L  (cytoplasm)
   Genes: Cbei_5077

7. N-acetylglutamate synthase, EC 2.3.1.1
   accoa + glu-L -> acglu + coa + h  (cytoplasm)
   Genes: Cbei_4518

8. Acetylglutamate kinase, EC 2.7.2.8
   acglu + atp -> acg5p + adp  (cytoplasm)
   Genes: Cbei_4519

9. N-acetyl-g-glutamyl-phosphate reductase, EC 1.2.1.38
   acg5sa + nadp + pi <-> acg5p + h + nadph  (cytoplasm)
   Genes: Cbei_4517

10. Ornithine transacetylase, EC 2.3.1.35
   acorn + glu-L <-> acglu + orn  (cytoplasm)
   Genes: Cbei_4518

11. Acetylornithine transaminase, EC 2.6.1.11
   acorn + akg <-> acg5sa + glu-L  (cytoplasm)
   Genes: Cbei_3891 or Cbei_4520

12. N-acetylornithine deacetylase
   acg5sa + h2o -> ac + glu5sa  (cytoplasm)
   Genes: Cbei_1967

13. Glutamate 5-kinase, EC 2.7.2.11
   atp + glu-L -> adp + glu5p  (cytoplasm)
   Genes: Cbei_0024

14. Glutamate-5-semialdehyde dehydrogenase, EC 1.2.1.41
   glu5p + h + nadph -> glu5sa + nadp + pi  (cytoplasm)
   Genes: Cbei_0025 or Cbei_4440

15. GUANIDINOBUTANAMIDE-NH3-RXN, EC 3.5.1.4
   4gudbd + h2o -> 4gudbutn + nh4  (cytoplasm)
   Genes: Cbei_2128

16. Arginine decarboxylase, EC 4.1.1.19
   arg-L + h -> agm + co2  (cytoplasm)
   Genes: Cbei_4154 or Cbei_4411

17. AGMIH
   agm + h2o -> carbputr + nh4  (cytoplasm)
   Genes: Cbei_1922

18. CPAH
   carbputr + 2 h + h2o -> co2 + nh4 + ptrc  (cytoplasm)
   Genes: Cbei_1921

19. Putrescine Transaminase, EC 2.6.1.29, 2.6.1.82
   akg + ptrc -> 4abutn + glu-L  (cytoplasm)
   Genes: Cbei_4934

20. CBXND
   cbxnspmdn + 2 h -> co2 + nspmdn  (cytoplasm)
   Genes: Cbei_4408

21. L erythro 4 Hydroxyglutamate2 oxoglutarate aminotransferase, EC 2.6.1.23
   akg + e4hglu -> 4h2oglt + glu-L  (cytoplasm)
   Genes: Cbei_4316 or Cbei_4794

22. 2-dehydro-3-deoxy-phosphogluconate aldolase, EC 4.1.3.16, 4.1.3.42
   4h2oglt <-> glx + pyr  (cytoplasm)
   Genes: Cbei_1836 or Cbei_2201

23. EHGLAT2_D
   e4hglu + oaa -> 4h2oglt + asp-D  (cytoplasm)
   Genes: Cbei_2762

24. HPRO
   1p3h5c + 2 h + nadph -> 4hpro-LT + nadp  (cytoplasm)
   Genes: Cbei_5077

25. N2AAPR
   h + n2aap + nadph -> n2aasa + nadp + pi  (cytoplasm)
   Genes: Cbei_4517

Genes: Cbei_4519, Cbei_4518, Cbei_0145, Cbei_3891, Cbei_4520, Cbei_1922, Cbei_4517, Cbei_2128, Cbei_4154, Cbei_4411, Cbei_4408, Cbei_1921, Cbei_1836, Cbei_2201, Cbei_4316, Cbei_4794, Cbei_2762, Cbei_0025, Cbei_4440, Cbei_0024, Cbei_5077, Cbei_1967, Cbei_2446, Cbei_4521, Cbei_4938, Cbei_4934